SNR46 (SGD:S000006506)
GO-CAM causal activity model. Organism: Saccharomyces cerevisiae S288C.

Annotated activities:
- SNR46 acts in rRNA pseudouridine synthesis [PMID 9160748]
- SNR46 has rRNA pseudouridylation guide activity [PMID 9160748]
Other statements:
- SNR46 (located in nucleolus) [PMID 9160748]
- SNR46 (part of box H/ACA snoRNP complex) [PMID 15923376]